Transcriptional organization of the Clostridium acetobutylicum genome
Transcriptional organization of the Clostridium acetobutylicum genome. Carlos J. Paredes, et al. Nucleic Acids Res. 2004;32(6):1973-1981. PMC390361, F9a

(a) Cobalamine biosynthetic pathway based on the KEGG database (). The systematic names of the C.acetobutylicum genes of the cobalamine operon are shown. Conversion of Cob(II)yrinate a,c diamide into Cob(I)yrinate a,c diamide is carried out by CAC0018 (not shown). The gene or genes responsible for the conversion of Cob(I)yrinate a,c diamide into adenosyl cobyrinate a,c diamide are unknown. (b) Genome organization of the B12 TU in C.acetobutylicum. CAC1365, CAC1366, CAC1367 and CAC1368 encode the high-affinity-ATP-dependent cobalt transport system cbiMNQO, CAC1371 encodes an l-threonine kinase needed for the biosynthesis of l-threonine-3P which is a substrate for CobD. The function of CAC1386 is still unknown, but it might encode the conversion of Cob(I)yrinate a,c diamide into adenosyl cobyrinate a,c diamide.

Possible Homo sapiens genes, matched automatically to the figure's text: ADCY3, ADCY10, ADCY5, ADCY1, ADCY4, ADCY2, MT-CYB, ADCY6, ADCY7, ADCY9, ADCY8
